Organisms with evidence: Fragaria x ananassa, Ipomoea batatas, Phaseolus vulgaris, Vanilla planifolia
Source: MetaCyc

Reaction steps:
1. UDP-α-D-glucose + cinnamate => UDP + cinnamoyl-β-D-glucoside (EC 2.4.1.177)
   enzyme: trans-cinnamate glucosyltransferase [Nicotiana tabacum], encoded by TOGT1 (Q9AT54)
   enzyme: UDPG:t-cinnamate glucosyltransferase, gene not recorded
   enzyme: cinnamate glucosyltransferase [Vigna angularis], encoded by AOG (Q8W3P8)
   enzyme: UDP-Glc:cinnamate glucosyltransferase [Fragaria x ananassa], encoded by FaGT2 (Q66PF4)
   enzyme: cinnamate glucosyltransferase [Arabidopsis thaliana], encoded by UGT84B1 (At2g23260)
   enzyme: UDPG: cinnamic acid glucosyltransferase, gene not recorded

Genes (4): TOGT1, AOG, FaGT2, UGT84B1

This is the pathway cinnamate esters biosynthesis

Identifier: PWY-5968
Pathway class: Cinnamate Biosynthesis
Expected taxonomic range: Viridiplantae
References: PMID 16668858, 17323078, 6231280

Summary:
Fragaria x ananassa fruits accumulate cinnamoyl glucose esters during fruit ripening. These esters may be the precursors of the extensive secondary metabolites that contribute to aroma and flavor of the fully ripe fruits. These glucosides either serves as storage compounds, activated intermediates or as bioactive defense compounds [PMID 17323078]. In Vanilla planifolia cultures, the induction of UDP-glc;trans cinnamic acid glucosyl-transferase happens after 24 hours after being elicited with kinetin [PMID 16668858]. trans-cinnamoyl-β-D-glucoside is an intermediate in the chlorogenic acid biosynthesis of Ipomoea batatas [PMID 6231280].
